SETBP1: innate immunity interactions
Curated in InnateDB. Organism: Homo sapiens.

APP physically associates with SETBP1 (physical association). protein array, PMID 21832049